MNXR114118: 5,6,7,8-tetrahydromethanopterin:acceptor 5,6-oxidoreductase

Reaction: Reduced acceptor + 7,8-dihydromethanopterin = 5,6,7,8-tetrahydromethanopterin + Acceptor
Not balanced or not checked.
Compounds:
- Reduced acceptor (MNXM1102419; keggC:C00030)
- 7,8-dihydromethanopterin (MNXM3586; chebi:72788), C30H40N6O16P, charge -3, SMILES C[C@@H]1NC2=C(N=C1[C@@H](C)NC1=CC=C(C[C@H](O)[C@H](O)[C@H](O)CO[C@H]3O[C@H](COP(=O)([O-])O[C@@H](CCC(=O)[O-])C(=O)[O-])[C@@H](O)[C@H]3O)C=C1)C(=O)NC(N)=N2
- 5,6,7,8-tetrahydromethanopterin (MNXM1103753; chebi:58103), C30H42N6O16P, charge -3, SMILES C[C@@H]1NC2=C(N[C@H]1[C@@H](C)NC1=CC=C(C[C@H](O)[C@H](O)[C@H](O)CO[C@H]3O[C@H](COP(=O)([O-])O[C@@H](CCC(=O)[O-])C(=O)[O-])[C@@H](O)[C@H]3O)C=C1)C(=O)NC(N)=N2
- Acceptor (MNXM8975; keggC:C00028)
EC numbers: 1.5.99.15 (dihydromethanopterin reductase (acceptor))

The same reaction in each source database:
- KEGG R10802 (5,6,7,8-tetrahydromethanopterin:acceptor 5,6-oxidoreductase): 5,6,7,8-Tetrahydromethanopterin + Acceptor <=> 7,8-Dihydromethanopterin + Reduced acceptor
